Type: synthetic organic

Targets:
1. adenylyl cyclase 10 [ADCY10] (inhibitor, inhibition; pIC50 5.0-5.5; human; PMID 16054031)
2. Plasmodium falciparum adenylyl cyclase beta (inhibitor, inhibition; pIC50 5.3; plasmodium falciparum; PMID 22761895)

Ligand: KH7